# PTPN4
Organism: Homo sapiens
Modification: dephosphorylation
Protein name: Tyrosine-protein phosphatase non-receptor type 4

Substrates and sites (the sources may list a subunit or partner of the modifying enzyme):
STAT3: Tyr705 [SIGNOR; PMID 31025789]